Organism: Pseudomonas aeruginosa PAO1
Source: PAMDB

## Proteins
Glutamate synthase [NADPH] large chain (gltB, PA5036); Glutamate synthase [NADPH] small chain (gltD, PA5035); NADP-specific glutamate dehydrogenase (gdhA, PA4588)

## Metabolites
NADP+; H2O; L-glutamate; H+; ammonium; 2-oxoglutarate; NADPH

Pathway: glutamate biosynthesis III (GLUTSYNIII-PWY)